NCBP3 positively impacts mRNA biogenesis.
Source: Biofactoid, through Pathway Commons. Organism: Homo sapiens.
Genes (4): EIF4A3, MAGOH, NCBP3, RBM8A
Small molecules (1): ribonucleic acid
Pathway Commons derived these pairs by rule from the database's reactions. Any PMIDs belong to those reactions, and may not test the pair.

Relations between its molecules:
- ribonucleic acid affects EIF4A3, MAGOH, RBM8A.
- Found in complexes with one another: EIF4A3, MAGOH, RBM8A [PMID 1473001, 11447110, 11532962, 11991638, 12226669, 12781131 and 10 more].
- Each of EIF4A3, MAGOH interacts with NCBP3 [PMID 26382858, 32960270].
- NCBP3 interacts with RBM8A [PMID 26382858, 32960270, 35271311].